BRD2
Organism: Homo sapiens
Identifier: P25440
Protein name: Bromodomain-containing protein 2

Regulation collected from pathway and interaction resources:
1. H4C6 (Histone H4) activates BRD2 [HINT, HPRD, Lit-BM-17, SIGNOR; PMID 14731392, 17148447, 19766566, 20709061, 37731000, 12776177]
2. HDAC11 (Histone deacetylase 11) inhibits BRD2 [SIGNOR; PMID 30089714]
3. Signalling regulators without a cited paper, each activates BRD2: AKT1, RB1, RBP2 [Wang]
4. AR (Androgen receptor) regulates transcription of BRD2 [HTRIdb; PMID 20610535]
5. BRD7 (Bromodomain-containing protein 7) induces transcription of BRD2 [SIGNOR, TRRUST; PMID 12600283]
6. FOXP3 (Forkhead box protein P3) regulates transcription of BRD2 [HTRIdb; PMID 20554955]
7. MYC (Myc proto-oncogene protein) represses transcription of BRD2 [ENCODE-proximal, TFactS; PMID 11085504]
8. Transcription factors without a cited paper, each regulates transcription of BRD2: E2F1 [PAZAR, RegNetwork, TRED, DoRothEA confidence A]; E2F2 [HOCOMOCO, RegNetwork, TRED, DoRothEA confidence C]; E2F4 [ReMap, RegNetwork, TRED, DoRothEA confidence B]
9. hsa-miR-143 targets the mRNA of BRD2 [miRTarBase; PMID 38463605]
10. 132010322 inhibits BRD2 [SIGNOR; PMID 31969702]
11. 46907787 inhibits BRD2 [SIGNOR; PMID 30080437]
12. Binding partners, no direction known: 121427831 [SIGNOR; PMID 29764999]; BRD2 [HINT, Lit-BM-17; PMID 17148447, 20048151, 21513886, 21568322, 22136404, 22136469, 22437115, 25249180, 27282480, 28368119, 29170024, 29732121, 30606676, 31461688, 31904959, 31969702, 32324999, 32484211, 32651255, 32756710, 33046654, 34543572, 34710325, 35234137, 35333526, 36599397, 37269828, 37432115, 37731000, 38175809]

Intercellular roles and location: intracellular, receptor